Biosynthesis of DPAn-6 SPMs

Organism: Homo sapiens
Source: Reactome R-HSA-9025106; GO: long-chain fatty acid biosynthetic process (GO:0042759)

The biosynthesis of specialised proresolving mediators (SPMs) derived from the ω-6 isomer of DPA, DPAn-6 (cis-4,7,10,13,16-docosapentaenoic acid) is described here (Dangi et al. 2010). The products of the ω-6 isomer were characterised by analogy in structure and action to docosahexaenoic acid (DHA)-derived and eicosapentaenoic acid (EPA)-derived resolvins (Serhan et al. 2002, Bannenberg & Serhan 2010).
References, PMID: 19679107, 20708099, 12391014, 26546723

Part of: Biosynthesis of DPA-derived SPMs

Steps in order:

Reaction 1: ALOX15 oxidises DPAn-6 to 17(S)-HDPAn-6 and 10(S),17(S)-diHDPAn-6
Inputs: O2 + DPAn-6
Outputs: 17(S)-HDPAn-6, 10(S),17(S)-diHDPAn-6
Takes place in: cytosol
Enzyme or catalyst: ALOX15, arachidonate 15-lipoxygenase activity (EC 1.13.11.33)
Of the 5-, 12- and 15-lipoxygenases, 15-lipoxygenase is the most efficient enzyme in oxygenating docosapentaenoic acids DPAn-6 and DPAn-3 as well as docosahexaenoic acid (DHA) at efficiencies 100%, 85% and 50% respectively. The main products of DPAn-6 oxygenation were found to be 17(S)-hydroxy-DPAn-6 and (10(S),17(S)-dihydroxy-DPAn-6 (17(S)-HDPAn-6 and 10(S),17(S)-diHDPAn-6 respectively) (Dangi et al. 2009, 2010, Dobson et al. 2013, Dayaker et al. 2014). Tested in two animal models of acute inflammation (Dangi et al. 2010) and human peripheral mononuclear cells (Nauroth et al. 2010), both compounds possessed potent anti-inflammatory activity. These DPAn-6 products are analogous in structure and action to DHA (docosahexaenoic acid)-derived resolvins (Dangi et al. 2010).
Where:
  DPAn-6 = (4Z,7Z,10Z,13Z,16Z)-docosapentaenoate
  17(S)-HDPAn-6, 10(S),17(S)-diHDPAn-6 = any of 10(S),17(S)-diHDPAn-6, 17(S)-HDPAn-6
  10(S),17(S)-diHDPAn-6 = 10(S),17(S)-dihydroxy-omega 6-docosapentaenoic acid
  17(S)-HDPAn-6 = (4Z,7Z,10Z,13Z,15E,17S)-17-hydroxydocosapentaenoic acid
References, PMID: 19324874, 23471029, 19679107, 20364438, 24571431
Next: step 3

Reaction 2: ALOX12:Fe2+ oxidises DPAn-6 to 14(S)-HDPAn-6
Inputs: O2 + DPAn-6
Outputs: 14(S)-HDPAn-6
Takes place in: cytosol
Enzyme or catalyst: ALOX12:Fe2+, arachidonate 12(S)-lipoxygenase activity (EC 1.13.11.31)
The main product of ω-6 docosapentaenoic acid (DPAn-6) oxygenation by 12-lipoxygenase (ALOX12:Fe2+) is 14(S)-hydroxy-DPAn-6 (14(S)-HDPAn-6) (Dangi et al. 2009, 2010, Dobson et al. 2013). The final product is produced via a hydroperoxy intermediate, which is then reduced to the corresponding hydroxy compound (these details not described here and also, the human enzymes involved in these reactions are unknown). This DPAn-6 product is analogous in structure and action to DHA (docosahexaenoic acid)-derived resolvins (Dangi et al. 2010).
Where:
  14(S)-HDPAn-6 = (4Z,7Z,10Z,12E,14S,16Z)-14-hydroxydocosapentaenoate
  ALOX12:Fe2+ = complex of ALOX12, Fe2+
References, PMID: 19324874, 23471029, 19679107
Next: step 3

Reaction 3: DPAn-6 SPMs translocate from cytosol to extracellular region
Inputs: DPAn-6 SPMs [cytosol]
Outputs: DPAn-6 SPMs [extracellular region]
To produce their pro-resolving effects, DPAn-6 SPMs are released into the exudate of local inflammation sites (Dangi et al. 2010). The mechanism of translocation is unknown.
Where:
  DPAn-6 SPMs = any of 10(S),17(S)-diHDPAn-6, 14(S)-HDPAn-6, 17(S)-HDPAn-6
References, PMID: 19679107

Genes (2): ALOX12, ALOX15